EC 1.1.7.1: 4-hydroxybenzoyl-CoA reductase (BRENDA)
Synonyms: 2-hydroxybenzoyl-CoA reductase (dehydroxylating), 4-HBCR, 4-hydroxybenzoyl-CoA reductase, 4-hydroxylbenzoyl-CoA reductase, EC 1.3.7.9, EC 1.3.99.20, HBCR, HCR, HcrA, HcrB, HcrC
BRENDA pathways: phenol degradation
KEGG pathways: Aminobenzoate degradation; Benzoate degradation; Microbial metabolism in diverse environments
MetaCyc pathways: 4-coumarate degradation (anaerobic); 4-ethylphenol degradation (anaerobic); phenol degradation II (anaerobic)

Glockler, R.; Tschech, A.; Fuchs, G. Reductive dehydroxylation of 4-hydroxybenzoyl-CoA to benzoyl-CoA in a denitrifying, phenol-degrading Pseudomonas species (1989), FEBS Lett., 251, 237-240.
Organisms: Pseudomonas sp., Pseudomonas sp. K172
Substrates and products: 4-hydroxybenzoyl-CoA + acceptor => benzoyl-CoA + reduced acceptor [Pseudomonas sp., Pseudomonas sp. K172]
Inhibitors (-): dithioerythritol [Pseudomonas sp.]
Stability: oxygen sensitive, half the activity is lostiin air within a few min [Pseudomonas sp.]

Heider, J.; Boll, M.; Breese, K.; Breinig, S.; Ebenau-Jehle, C.; Feil, U.; Gad'on, N.; Laempe, D.; Leuthner, B.; Mohamed, M.E.S.; Schneider, S.; Burchhardt, G.; Fuchs, G. Differential induction of enzymes involved in anaerobic metabolism of aromatic compounds in the denitrifying bacterium Thauera aromatica (1998), Arch. Microbiol., 170, 120-131.
Organisms: Thauera aromatica
Substrates and products: 4-hydroxybenzoyl-CoA + acceptor => benzoyl-CoA + reduced acceptor
pH optimum: 7.8 (assay at)

Breese, K.; Fuchs, G. 4-Hydroxybenzoyl-CoA reductase (dehydroxylating) from the denitrifying bacterium Thauera aromatica - prosthetic groups, electron donor, and genes of a member of the molybdenum-flavin-iron-sulfur proteins (1998), Eur. J. Biochem., 251, 916-923.
Organisms: Thauera aromatica
Substrates and products: 4-hydroxybenzoyl-CoA + acceptor => benzoyl-CoA + reduced acceptor
Metals and ions: Fe2+ (contains two 4Fe-4S and four 2Fe-2S clusters)
Subunits: hexamer (alpha,beta,gamma, 2 * 82000 + 2 * 35000 + 2 * 17000, in vitro translation experiments)
Molecular weight: 17000 Da (alpha,beta,gamma, 2 * 82000 + 2 * 35000 + 2 * 17000, in vitro translation experiments); 35000 Da (alpha,beta,gamma, 2 * 82000 + 2 * 35000 + 2 * 17000, in vitro translation experiments); 82000 Da (alpha,beta,gamma, 2 * 82000 + 2 * 35000 + 2 * 17000, in vitro translation experiments)
Cloning: overexpression in Escherichia coli

Brackmann, R.; Fuchs, G. Enzymes of anaerobic metabolism of phenolic compounds. 4-Hydroxybenzoyl-CoA reductase (dehydroxylating) from a denitrifying Pseudomonas species (1993), Eur. J. Biochem., 213, 563-571.
Organisms: Pseudomonas sp., Pseudomonas sp. K172
Substrates and products: 4-hydroxybenzoyl-CoA + acceptor => benzoyl-CoA + reduced acceptor [Pseudomonas sp., Pseudomonas sp. K172]
Metals and ions: Fe2+ (contains 12 mol iron per mol and 12 mol sulfur per mol) [Pseudomonas sp.]
Subunits: hexamer (alpha,beta,gamma, 2 * 75000 + 2 * 35000 + 2 * 17000, SDS-PAGE) [Pseudomonas sp.]
Molecular weight: 17000 Da (alpha,beta,gamma, 2 * 75000 + 2 * 35000 + 2 * 17000, SDS-PAGE) [Pseudomonas sp.]; 35000 Da (alpha,beta,gamma, 2 * 75000 + 2 * 35000 + 2 * 17000, SDS-PAGE) [Pseudomonas sp.]; 75000 Da (alpha,beta,gamma, 2 * 75000 + 2 * 35000 + 2 * 17000, SDS-PAGE) [Pseudomonas sp.]; 260000 Da (gel filtration) [Pseudomonas sp.]
Stability: oxygen sensitive, half the activity is lostiin air within a few min [Pseudomonas sp.]

Gibson, J.; Dispensa, M.; Harwood, C.S. 4-Hydroxybenzoyl coenzyme A reductase (dehydroxylating) is required for anaerobic degradation of 4-hydroxybenzoate by Rhodopseudomonas palustris and shares features with molybdenum-containing hydroxylases (1997), J. Bacteriol., 179, 634-642.
Organisms: Rhodopseudomonas palustris
Substrates and products: 4-hydroxybenzoyl-CoA + acceptor => benzoyl-CoA + reduced acceptor
Metals and ions: Fe2+ (gene contains motifs indicative of two 2Fe2S clusters)
Cloning: overexpression in Escherichia coli

El Kasmi, A.; Brachmann, R.; Fuchs, G.; Ragsdale, S.W. Hydroxybenzoyl-CoA reductase: coupling kinetics and electrochemistry to derive enzyme mechanisms (1995), Biochemistry, 34, 11668-11677.
Organisms: Pseudomonas sp.
Reaction and mechanism: benzoyl-CoA + oxidized ferredoxin + H2O = 4-hydroxybenzoyl-CoA + reduced ferredoxin (mechanism)
Substrates and products: 4-hydroxybenzoyl-CoA + acceptor => benzoyl-CoA + reduced acceptor
Metals and ions: Fe2+ (iron sulfur protein)
KM: 0.06 mM for 4-hydroxybenzoyl-CoA

Gallert, C.; Winter, J. Anaerobic degradation of 4-hydroxybenzoate: reductive dehydroxylation of 4-hydroxybenzoyl-CoA and ATP formation during 4-hydroxybenzoate decarboxylation by the phenol-metabolizing bacteria of a stable, strictly anaerobic consortium (1994), Appl. Microbiol. Biotechnol., 42, 408-414.
Organisms: Desulfovibrio sp., Methanospirillum hungatei
Substrates and products: 4-hydroxybenzoyl-CoA + acceptor => benzoyl-CoA + reduced acceptor [Methanospirillum hungatei, Desulfovibrio sp.]

Unciuleac, M.; Boll, M.; Warkentin, E.; Ermler, U. Crystallization of 4-hydroxybenzoyl-CoA reductase and the structure of its electron donor ferredoxin (2004), Acta Crystallogr. Sect. D, 60, 388-391.
Organisms: Thauera aromatica
Cofactors: FAD (two FAD per enzyme complex); iron-sulfur centre (four 2Fe-2S clusters, two 4Fe-4S clusters); molybdopterin (two per enzyme complex)
Crystal structure: anaerobic conditions

Boll, M.; Fuchs, G.; Meier, C.; Trautwein, A.; El Kasmi, A.; Ragsdale, S.W.; Buchanan, G.; Lowe, D.J. Redox centers of 4-hydroxybenzoyl-CoA reductase, a member of the xanthine oxidase family of molybdenum-containing enzymes (2001), J. Biol. Chem., 276, 47853-47862.
Organisms: Thauera aromatica
Reaction and mechanism: benzoyl-CoA + oxidized ferredoxin + H2O = 4-hydroxybenzoyl-CoA + reduced ferredoxin (catalytic cycle with separated two-electron and one-electron transfer steps)
Cofactors: FAD; iron-sulfur centre (two 2Fe-2S clusters, a 4Fe-4S cluster interacting with molybdenum(V)); molybdopterin mononucleotide

Unciuleac, M.; Warkentin, E.; Page, C.C.; Boll, M.; Ermler, U. Structure of a xanthine oxidase-related 4-hydroxybenzoyl-CoA reductase with an additional [4Fe-4S] cluster and an inverted electron flow (2004), Structure, 12, 2249-2256.
Organisms: Thauera aromatica
Reaction and mechanism: benzoyl-CoA + oxidized ferredoxin + H2O = 4-hydroxybenzoyl-CoA + reduced ferredoxin (Birch-like mechanism)
Substrates and products: 4-hydroxybenzoyl-CoA + acceptor => benzoyl-CoA + reduced acceptor
Cofactors: molybdopterin cytosine dinucleotide
Subunits: hexamer (2 * alpha, molybdopterin protein, + 2 * beta, containing one FAD molecule and one 4Fe-4S cluster each, + 2 * gamma subunit, containing two 2Fe-2s clusters, crystallization data)

Boll, M. Key enzymes in the anaerobic aromatic metabolism catalysing Birch-like reductions (2005), Biochim. Biophys. Acta, 1707, 34-50.
Organisms: Magnetospirillum magnetotacticum, Rhodopseudomonas palustris, Thauera aromatica
Substrates and products: 4-hydroxybenzoyl-CoA + acceptor -> benzoyl-CoA + reduced acceptor (a Birch-like reduction by means of radical intermediates) [Thauera aromatica]
Cofactors: FAD (one FAD bound by the medium beta-subunit) [Thauera aromatica]; molybdopterin cytosine dinucleotide (harboured by the large alpha-subunit) [Thauera aromatica]
Metals and ions: Fe2+ (contains two (2Fe-2S) clusters harboured by the small gamma-subunit and one (4Fe-4S) cluster, harboured by the medium beta-subunit) [Thauera aromatica]
Subunits: trimer (1 * 85000, alpha-subunit, 1 * 35000, beta-subunit, 1 * 17000, gamma-subunit) [Thauera aromatica]
Molecular weight: 17000 Da (1 * 85000, alpha-subunit, 1 * 35000, beta-subunit, 1 * 17000, gamma-subunit) [Thauera aromatica]; 35000 Da (1 * 85000, alpha-subunit, 1 * 35000, beta-subunit, 1 * 17000, gamma-subunit) [Thauera aromatica]; 85000 Da (1 * 85000, alpha-subunit, 1 * 35000, beta-subunit, 1 * 17000, gamma-subunit) [Thauera aromatica]; 270000 Da [Thauera aromatica]
Application: contains three open reading frames coding for proteins with very high similiarities to 4-HBCR from Thauera aromatica with 85%, 70% and 91% identities respectively [Magnetospirillum magnetotacticum]
Names used: 4-HBCR [Rhodopseudomonas palustris, Thauera aromatica, Magnetospirillum magnetotacticum]

Boll, M.; Schink, B.; Messerschmidt, A.; Kroneck, P.M.H. Novel bacterial molybdenum and tungsten enzymes: three-dimensional structure, spectroscopy, and reaction mechanism (2005), Biol. Chem., 386, 999-1006.
Organisms: Azoarcus sp., Azoarcus sp. EbN1, Magnetospirillum magnetotacticum, Rhodopseudomonas palustris, Thauera aromatica
Protein: EbN1 [Azoarcus sp., Azoarcus sp. EbN1]
Substrates and products: 4-hydroxybenzoyl-CoA + acceptor -> benzoyl-CoA + reduced acceptor (a Birch-like reduction by means of radical intermediates) [Thauera aromatica]
Cofactors: FAD (one FAD bound by the medium beta-subunit) [Thauera aromatica]; molybdopterin cytosine dinucleotide (harboured by the large alpha-subunit) [Thauera aromatica]
Metals and ions: Fe2+ (contains two (2Fe-2S) clusters harboured by the small gamma-subunit and one (4Fe-4S) cluster, harboured by the medium beta-subunit) [Thauera aromatica]
Subunits: trimer (1 * 85000, alpha-subunit, 1 * 35000, beta-subunit, 1 * 17000, gamma-subunit) [Thauera aromatica]
Molecular weight: 17000 Da (1 * 85000, alpha-subunit, 1 * 35000, beta-subunit, 1 * 17000, gamma-subunit) [Thauera aromatica]; 35000 Da (1 * 85000, alpha-subunit, 1 * 35000, beta-subunit, 1 * 17000, gamma-subunit) [Thauera aromatica]; 85000 Da (1 * 85000, alpha-subunit, 1 * 35000, beta-subunit, 1 * 17000, gamma-subunit) [Thauera aromatica]; 270000 Da [Thauera aromatica]
Names used: HBCR [Rhodopseudomonas palustris, Thauera aromatica, Azoarcus sp., Magnetospirillum magnetotacticum]

Johannes, J.; Unciuleac, M.C.; Friedrich, T.; Warkentin, E.; Ermler, U.; Boll, M. Inhibitors of the molybdenum cofactor containing 4-hydroxybenzoyl-CoA reductase (2008), Biochemistry, 47, 4964-4972.
Organisms: Thauera aromatica, Thauera aromatica K172
Natural substrates and products: benzoyl-CoA + oxidized ferredoxin + H2O -> 4-hydroxybenzoyl-CoA + reduced ferredoxin [Thauera aromatica, Thauera aromatica K172]
Cofactors: FAD [Thauera aromatica]; Ferredoxin [Thauera aromatica]; iron-sulfur centre [Thauera aromatica]; molybdopterin cytosine dinucleotide [Thauera aromatica]
Inhibitors (-): azide (previously reported, not confirmed) [Thauera aromatica]; cyanide (cyanide inhibition occurs in both the oxidized and reduced state of 4-HBCR, in the reduced state 4-HBCR is reactivated by simple oxidation, in the oxidized state reactivation is only achieved in the presence of sulfide) [Thauera aromatica]; Dithionite (reactivation by oxidation) [Thauera aromatica]; titanium(III)citrate (irreversible inhibition) [Thauera aromatica]
Specific activity: 4 µmol/min/mg (60 mg of enriched 4-HBCR is maximally obtained from 200 g of cells with specific activities of 3-5 micromol of 4-OH-BCoA reduced min-1 mg-1) [Thauera aromatica]
Subunits: oligomer ((alphabetagamma)2 subunit architecture) [Thauera aromatica]
Molecular weight: 270000 Da [Thauera aromatica]
pH optimum: 7 (activity assay) [Thauera aromatica]
Crystal structure: the structures of dithionite- and azide-bound 4-HBCR are solved at 2.1 and 2.2 A, respectively [Thauera aromatica]
Purification: from extracts of Thauera aromatica, three chromatographic steps, using anion exchange chromatography on DEAE-Sepharose, Hi Load Q-Sepharose and chromatography on Cibacron Blue agarose [Thauera aromatica]
Names used: 4-HBCR [Thauera aromatica]; 4-hydroxybenzoyl-CoA reductase [Thauera aromatica]

Heider, J.; Fuchs, G. Anaerobic metabolism of aromatic compounds (1997), Eur. J. Biochem., 243, 577-596 .
Organisms: Thauera aromatica
Natural substrates and products: 4-hydroxybenzoyl-CoA + reduced electron donor -> benzoyl-CoA + oxidized electron donor + H2O
Cofactors: [2Fe-2S]-center; [4Fe-4S]-center
Localisation: cytoplasm
Molecular weight: 260000 Da (gel filtration)

Ding, B.; Schmeling, S.; Fuchs, G. Anaerobic metabolism of catechol by the denitrifying bacterium Thauera aromatica - a result of promiscuous enzymes and regulators? (2008), J. Bacteriol., 190, 1620-1630 .
Organisms: Thauera aromatica
Natural substrates and products: benzoyl-CoA + oxidized ferredoxin + H2O -> 4-hydroxybenzoyl-CoA + reduced ferredoxin; protocatechuyl-CoA + oxidized ferredoxin + H2O -> 3-hydroxybenzoyl-CoA + reduced ferredoxin
Cofactors: Ferredoxin
Names used: HcrA (subunit); HcrB (subunit); HcrC (subunit)